Pathway figure: TRPC6 fulfills a calcineurin signaling circuit during pathologic cardiac remodeling
Paper: TRPC6 fulfills a calcineurin signaling circuit during pathologic cardiac remodeling. Koichiro Kuwahara, et al. J Clin Invest. 2006 Dec 1;116(12):3114-3126. PMC1635163, Figure 9

Caption: TRPC6 gene transcription is activated by the calcineurin-NFAT pathway, and an increase in the expression of TRPC6 further activates the calcineurin-NFAT pathway. The β-MHC gene is one of the downstream targets of this pathway, and its expression may alter cardiac contractility. Activation of BNP expression also provides a negative feedback loop to curtail hypertrophic signaling. TRPC6 forms a positive regulatory circuit in calcineurin-NFAT pathways leading to pathologic remodeling. DAG, diacylglycerol; GATA, GATA-binding protein; IP3, inositol-1,4,5-triphosphate; PLC, phospholipase C.
